MNXR182484: RXNQT-4199.c

Reaction: 1-pentatriacontanol (MNXM32973) = compound 0043171 (MNXM99969)
Not balanced or not checked.
Compounds:
- 1-pentatriacontanol (MNXM32973; metacycM:CPD-8516), C35H72O, charge 0, SMILES CCCCCCCCCCCCCCCCCCCCCCCCCCCCCCCCCCCO
- compound 0043171 (MNXM99969; envipathM:650babc9-9d68-4b73-9332-11972ca26f7b/compound/e0217f6e-9c7f-4f4c-aa97-e2c45769ae18), C35H72, charge 0, SMILES CCCCCCCCCCCCCCCCCCCCCCCCCCCCCCCCCCC

The same reaction in each source database:
- ModelSEED rxn37836 (RXNQT-4199.c): n-pentatriacontane = 1-pentatriacontanol
